Organism: Clavibacter michiganensis subsp. michiganensis (strain NCPPB 382)

Sub-pathway: L-threonine from L-aspartate
Step 4 of 5: Homoserine kinase, gene thrB (CMM_1155), UniProt A5CQ46, EC 2.7.1.39
  L-homoserine + ATP = O-phospho-L-homoserine + ADP + H(+) [RHEA:13985]
  Location: Cytoplasm
  Evidence for the pathway: by sequence model

Pathway: L-threonine biosynthesis (amino-acid biosynthesis) in Clavibacter michiganensis subsp. michiganensis (strain NCPPB 382).
